# ProTalpha C5 complex

Organism: Homo sapiens
Source: CORUM
Cell line: FT Jurkat cells
Purification: mass spectrometry studies of complexes
Reference: PMID 29106904

Subunits (5):
- PTMA (prothymosin alpha): Prothymosin alpha
- C1QBP (complement C1q binding protein): Complement component 1 Q subcomponent-binding protein, mitochondrial
- SLC25A3 (solute carrier family 25 member 3): Solute carrier family 25 member 3
- ANP32A (acidic nuclear phosphoprotein 32 family member A): Acidic leucine-rich nuclear phosphoprotein 32 family member A
- PSMA1 (proteasome 20S subunit alpha 1): Proteasome subunit alpha type-1

Synonyms: ANP32A-C1QB-PSMA1-PTMA-SLC25A3 complex
Functions: ethanolamine-phosphate cytidylyltransferase activity
